Tetradecanoylphorbol Acetate (part 2 of 18)
Homo sapiens, Comparative Toxicogenomics Database, MeSH D013755

- CAMK1 mutant form inhibits the reaction [Tetradecanoylphorbol Acetate results in increased activity of MMP9 protein] (PMID 20590612)
- W 7 inhibits the reaction [Tetradecanoylphorbol Acetate results in increased phosphorylation of CAMK1 protein] (PMID 20590612)
- [Zinc co-treated with Tetradecanoylphorbol Acetate] affects the expression of CAPN11 mRNA (PMID 16979875)
- [Zinc co-treated with Tetradecanoylphorbol Acetate] affects the expression of CAPN9 mRNA (PMID 16979875)
- [Calcimycin co-treated with Tetradecanoylphorbol Acetate] results in increased activity of CASP1 protein (PMID 21515303)
- [Calcitriol co-treated with Tetradecanoylphorbol Acetate co-treated with Lipopolysaccharides] affects the expression of and affects the activity of CASP1 protein (PMID 26091108)
- [Calcitriol co-treated with Tetradecanoylphorbol Acetate co-treated with Lipopolysaccharides co-treated with Nanotubes, Carbon] affects the expression of CASP1 mRNA (PMID 26091108)
- chrysin inhibits the reaction [[Calcimycin co-treated with Tetradecanoylphorbol Acetate] results in increased activity of CASP1 protein] (PMID 21515303)
- galangin inhibits the reaction [[Tetradecanoylphorbol Acetate co-treated with Calcimycin] results in increased activity of CASP1 protein] (PMID 23535185)
- [IL13 protein co-treated with IL4 protein co-treated with Nanotubes, Carbon] inhibits the reaction [[Calcitriol co-treated with Tetradecanoylphorbol Acetate co-treated with Lipopolysaccharides] affects the expression of CASP1 protein] (PMID 26091108)
- [IL13 protein co-treated with IL4 protein] inhibits the reaction [[Calcitriol co-treated with Tetradecanoylphorbol Acetate co-treated with Lipopolysaccharides] affects the expression of CASP1 protein] (PMID 26091108)
- IL13 protein inhibits the reaction [[Calcitriol co-treated with Tetradecanoylphorbol Acetate co-treated with Lipopolysaccharides] affects the expression of CASP1 protein] (PMID 26091108)
- [IL4 protein co-treated with IL13 protein] inhibits the reaction [Nanotubes, Carbon promotes the reaction [[Calcitriol co-treated with Tetradecanoylphorbol Acetate co-treated with Lipopolysaccharides co-treated with Nanotubes, Carbon] affects the expression of CASP1 mRNA]] (PMID 26091108)
- IL4 protein inhibits the reaction [Nanotubes, Carbon promotes the reaction [[Calcitriol co-treated with Tetradecanoylphorbol Acetate co-treated with Lipopolysaccharides co-treated with Nanotubes, Carbon] affects the expression of CASP1 mRNA]] (PMID 26091108)
- JAK1 protein affects the reaction [[Calcitriol co-treated with Tetradecanoylphorbol Acetate co-treated with Lipopolysaccharides] affects the expression of and affects the activity of CASP1 protein] (PMID 26091108)
- Leflunomide inhibits the reaction [[IL13 protein co-treated with IL4 protein] inhibits the reaction [[Calcitriol co-treated with Tetradecanoylphorbol Acetate co-treated with Lipopolysaccharides] affects the expression of and affects the activity of CASP1 protein]] (PMID 26091108)
- Nanotubes, Carbon promotes the reaction [[Calcitriol co-treated with Tetradecanoylphorbol Acetate co-treated with Lipopolysaccharides co-treated with Nanotubes, Carbon] affects the expression of CASP1 mRNA] (PMID 26091108)
- [Nigericin co-treated with Tetradecanoylphorbol Acetate] results in increased activity of CASP1 protein (PMID 23430110)
- [Tetradecanoylphorbol Acetate co-treated with Calcimycin] results in increased activity of CASP1 protein (PMID 23535185)
- [Tetradecanoylphorbol Acetate co-treated with Calcimycin] results in increased cleavage of CASP1 protein (PMID 22322153)
- [Tetradecanoylphorbol Acetate co-treated with nickel chloride] results in increased cleavage of CASP1 protein (PMID 24158569)
- [[Tetradecanoylphorbol Acetate co-treated with nickel chloride] results in increased cleavage of CASP1 protein] which results in increased secretion of IL1B protein (PMID 24158569)
- Tetradecanoylphorbol Acetate inhibits the reaction [Trichlorfon results in increased cleavage of and results in increased activity of CASP12 protein] (PMID 19631781)
- [Glucose deficiency co-treated with Tetradecanoylphorbol Acetate] results in increased activity of CASP3 protein (PMID 17309078)
- [Graphite analog co-treated with Tetradecanoylphorbol Acetate] results in increased cleavage of CASP3 protein (PMID 25446327)
- [Ionomycin co-treated with Tetradecanoylphorbol Acetate] results in increased activity of CASP3 protein (PMID 12165276)
- [Tetradecanoylphorbol Acetate co-treated with Calcimycin] inhibits the reaction [semaglutide inhibits the reaction [Lipopolysaccharides results in increased cleavage of CASP3 protein]] (PMID 36075570)
- Tetradecanoylphorbol Acetate inhibits the reaction [Arsenic Trioxide results in increased activity of CASP3 protein] (PMID 14610070)
- Tetradecanoylphorbol Acetate inhibits the reaction [Trichlorfon results in increased cleavage of and results in increased activity of CASP3 protein] (PMID 19631781)
- Tetradecanoylphorbol Acetate promotes the reaction [Arsenic Trioxide results in increased activity of CASP3 protein] (PMID 14610070)
- Tetradecanoylphorbol Acetate results in increased cleavage of and results in increased activity of CASP3 protein (PMID 11139146)
- [bathocuproine sulfonate co-treated with pyrrolidine dithiocarbamic acid] inhibits the reaction [[Tetradecanoylphorbol Acetate co-treated with Ionomycin] results in decreased expression of CASP8 mRNA] (PMID 15477007)
- bathocuproine sulfonate inhibits the reaction [pyrrolidine dithiocarbamic acid inhibits the reaction [[Tetradecanoylphorbol Acetate co-treated with Ionomycin] results in decreased expression of CASP8 mRNA]] (PMID 15477007)
- [indirubin-3'-monoxime co-treated with Tetradecanoylphorbol Acetate] results in increased expression of CASP8 mRNA (PMID 18958680)
- [Ionomycin co-treated with Tetradecanoylphorbol Acetate] results in increased activity of CASP8 protein (PMID 12165276)
- pyrrolidine dithiocarbamic acid inhibits the reaction [[Tetradecanoylphorbol Acetate co-treated with Ionomycin] results in decreased expression of CASP8 mRNA] (PMID 15477007)
- [Tetradecanoylphorbol Acetate co-treated with Ionomycin] results in decreased expression of CASP8 mRNA (PMID 15477007)
- [Glucose deficiency co-treated with Tetradecanoylphorbol Acetate] results in increased activity of CASP9 protein (PMID 17309078)
- [Graphite analog co-treated with Tetradecanoylphorbol Acetate] results in decreased expression of and results in increased cleavage of CASP9 protein (PMID 25446327)
- CAT protein inhibits the reaction [Tetradecanoylphorbol Acetate results in increased abundance of Reactive Oxygen Species] (PMID 16091123)
- CAT protein inhibits the reaction [Tetradecanoylphorbol Acetate results in increased activity of PARP1 protein] (PMID 2126186)
- CAT protein inhibits the reaction [Tetradecanoylphorbol Acetate results in increased oxidation of 1,2-diaminobenzene] (PMID 3030588)
- [indirubin-3'-monoxime co-treated with Tetradecanoylphorbol Acetate] results in decreased expression of CAT mRNA (PMID 18958680)
- [Zinc co-treated with Tetradecanoylphorbol Acetate] affects the expression of CBLIF mRNA (PMID 16979875)
- CBR1 protein modified form inhibits the reaction [Tetradecanoylphorbol Acetate results in increased expression of IL1B mRNA] (PMID 25818598)
- CBR1 protein modified form inhibits the reaction [Tetradecanoylphorbol Acetate results in increased expression of IL6 mRNA] (PMID 25818598)
- CBR1 protein modified form inhibits the reaction [Tetradecanoylphorbol Acetate results in increased expression of NOS2 protein] (PMID 25818598)
- CBR1 protein modified form inhibits the reaction [Tetradecanoylphorbol Acetate results in increased expression of PTGS2 protein] (PMID 25818598)
- CBR1 protein modified form inhibits the reaction [Tetradecanoylphorbol Acetate results in increased expression of TNF mRNA] (PMID 25818598)
- CBR1 protein modified form inhibits the reaction [Tetradecanoylphorbol Acetate results in increased phosphorylation of and results in increased degradation of NFKBIA protein] (PMID 25818598)
- CBR1 protein modified form inhibits the reaction [Tetradecanoylphorbol Acetate results in increased phosphorylation of MAPK1 protein] (PMID 25818598)
- CBR1 protein modified form inhibits the reaction [Tetradecanoylphorbol Acetate results in increased phosphorylation of MAPK3 protein] (PMID 25818598)
- CBR1 protein modified form inhibits the reaction [Tetradecanoylphorbol Acetate results in increased phosphorylation of MAPK8 protein] (PMID 25818598)
- CBR1 protein modified form inhibits the reaction [Tetradecanoylphorbol Acetate results in increased phosphorylation of MAPK9 protein] (PMID 25818598)
- CBR1 protein modified form inhibits the reaction [Tetradecanoylphorbol Acetate results in increased phosphorylation of RELA protein] (PMID 25818598)
- [Zinc co-treated with Tetradecanoylphorbol Acetate] affects the expression of CCL1 mRNA (PMID 16979875)
- fulvic acid inhibits the reaction [[Tetradecanoylphorbol Acetate co-treated with Calcimycin] results in increased expression of CCL11 mRNA] (PMID 21331654)
- [Ionomycin co-treated with Tetradecanoylphorbol Acetate] results in increased secretion of CCL11 protein (PMID 17685462)
- sodium bichromate inhibits the reaction [[Ionomycin co-treated with Tetradecanoylphorbol Acetate] results in increased secretion of CCL11 protein] (PMID 17685462)
- [Tetradecanoylphorbol Acetate co-treated with Calcimycin] results in increased expression of CCL11 mRNA (PMID 21331654)
- [Tetradecanoylphorbol Acetate co-treated with Ionomycin] results in increased expression of CCL11 protein (PMID 17572062)
- [Zinc co-treated with Tetradecanoylphorbol Acetate] affects the expression of CCL18 mRNA (PMID 16979875)
- 5,3'-dihydroxy-3,6,7,8,4'-pentamethoxyflavone inhibits the reaction [Tetradecanoylphorbol Acetate results in increased expression of CCL2 mRNA] (PMID 20438634)
- Benzofurans analog inhibits the reaction [Tetradecanoylphorbol Acetate results in increased expression of and results in increased secretion of CCL2 protein] (PMID 30696844)
- eriodictyol inhibits the reaction [Tetradecanoylphorbol Acetate results in increased expression of CCL2 mRNA] (PMID 20438634)
- Estrogens, Conjugated (USP) inhibits the reaction [Tetradecanoylphorbol Acetate results in increased expression of CCL2 mRNA] (PMID 31217279)
- Fulvestrant inhibits the reaction [Estrogens, Conjugated (USP) inhibits the reaction [Tetradecanoylphorbol Acetate results in increased expression of CCL2 mRNA]] (PMID 31217279)
- [Ionomycin co-treated with Tetradecanoylphorbol Acetate] results in increased secretion of CCL2 protein (PMID 17685462)
- irosustat inhibits the reaction [Estrogens, Conjugated (USP) inhibits the reaction [Tetradecanoylphorbol Acetate results in increased expression of CCL2 mRNA]] (PMID 31217279)
- kaempferol inhibits the reaction [Tetradecanoylphorbol Acetate results in increased expression of CCL2 mRNA] (PMID 20438634)
- Quercetin inhibits the reaction [Tetradecanoylphorbol Acetate results in increased expression of CCL2 mRNA] (PMID 20438634)
- scoparone inhibits the reaction [Tetradecanoylphorbol Acetate results in increased expression of CCL2 mRNA] (PMID 16376386)
- scoparone inhibits the reaction [Tetradecanoylphorbol Acetate results in increased secretion of CCL2 protein] (PMID 16376386)
- sodium bichromate inhibits the reaction [[Ionomycin co-treated with Tetradecanoylphorbol Acetate] results in increased secretion of CCL2 protein] (PMID 17685462)
- [Tetradecanoylphorbol Acetate co-treated with Calcimycin] results in increased expression of and results in increased secretion of CCL2 protein (PMID 30254419)
- [Tetradecanoylphorbol Acetate co-treated with Calcimycin] results in increased expression of CCL2 mRNA (PMID 30254419)
- [Tetradecanoylphorbol Acetate co-treated with Ionomycin] results in increased expression of CCL2 protein (PMID 17572062)
- Tetradecanoylphorbol Acetate inhibits the reaction [lipopolysaccharide, E coli O55-B5 results in increased secretion of CCL2 protein] (PMID 36416909)
- Tetradecanoylphorbol Acetate results in increased expression of and results in increased secretion of CCL2 protein (PMID 21035309, 30696844)
- withaferin A inhibits the reaction [Tetradecanoylphorbol Acetate results in increased expression of CCL2 mRNA] (PMID 20438634)
- Zinc inhibits the reaction [Tetradecanoylphorbol Acetate results in increased expression of and results in increased secretion of CCL2 protein] (PMID 21035309)
- [bathocuproine sulfonate co-treated with pyrrolidine dithiocarbamic acid] inhibits the reaction [[Tetradecanoylphorbol Acetate co-treated with Ionomycin] results in increased expression of CCL3 mRNA] (PMID 15477007)
- [Ionomycin co-treated with Tetradecanoylphorbol Acetate] results in increased secretion of CCL3 protein (PMID 17685462)
- pyrrolidine dithiocarbamic acid inhibits the reaction [[Tetradecanoylphorbol Acetate co-treated with Ionomycin] results in increased expression of CCL3 mRNA] (PMID 15477007)
- [Tetradecanoylphorbol Acetate co-treated with Ionomycin] results in increased expression of CCL3 mRNA (PMID 15477007)
- [Tetradecanoylphorbol Acetate co-treated with Ionomycin] results in increased expression of CCL3 protein (PMID 17572062)
- Tetradecanoylphorbol Acetate promotes the reaction [lipopolysaccharide, E coli O55-B5 results in increased secretion of CCL3 protein] (PMID 36416909)
- [bathocuproine sulfonate co-treated with pyrrolidine dithiocarbamic acid] inhibits the reaction [[Tetradecanoylphorbol Acetate co-treated with Ionomycin] results in increased expression of CCL3L1 mRNA] (PMID 15477007)
- [Tetradecanoylphorbol Acetate co-treated with Ionomycin] results in increased expression of CCL3L1 mRNA (PMID 15477007)
- [indirubin-3'-monoxime co-treated with Tetradecanoylphorbol Acetate] results in decreased expression of CCL4 mRNA (PMID 18958680)
- [Ionomycin co-treated with Tetradecanoylphorbol Acetate] results in increased secretion of CCL4 protein (PMID 17685462)
- [Lipopolysaccharides co-treated with Tetradecanoylphorbol Acetate] results in increased expression of CCL4 mRNA (PMID 9122163)
- sodium bichromate inhibits the reaction [[Ionomycin co-treated with Tetradecanoylphorbol Acetate] results in increased secretion of CCL4 protein] (PMID 17685462)
- [Tetradecanoylphorbol Acetate co-treated with Ionomycin] results in increased expression of CCL4 protein (PMID 17572062)
- [Ionomycin co-treated with Tetradecanoylphorbol Acetate] results in increased secretion of CCL5 protein (PMID 17685462)
- sodium bichromate inhibits the reaction [[Ionomycin co-treated with Tetradecanoylphorbol Acetate] results in increased secretion of CCL5 protein] (PMID 17685462)
- [Tetradecanoylphorbol Acetate co-treated with Ionomycin] results in increased expression of CCL5 protein (PMID 17572062)
- 4-(2-(5,6,7,8-tetrahydro-5,5,8,8-tetramethyl-2-naphthalenyl)-1-propenyl)benzoic acid promotes the reaction [Tetradecanoylphorbol Acetate results in increased expression of CCNA2 protein] (PMID 12421932)
- IL2 protein promotes the reaction [Tetradecanoylphorbol Acetate results in increased expression of CCNA2 protein] (PMID 12421932)
- Tretinoin promotes the reaction [Tetradecanoylphorbol Acetate results in increased expression of CCNA2 protein] (PMID 12421932)
- [Zinc co-treated with Tetradecanoylphorbol Acetate] affects the expression of CCNB2 mRNA (PMID 16979875)
- 5,3'-dihydroxy-3,6,7,8,4'-pentamethoxyflavone inhibits the reaction [Tetradecanoylphorbol Acetate results in increased expression of CCND1 mRNA] (PMID 20438634)
- [Arsenic Trioxide co-treated with Tetradecanoylphorbol Acetate] results in increased expression of CCND1 mRNA (PMID 18922899)
- eriodictyol inhibits the reaction [Tetradecanoylphorbol Acetate results in increased expression of CCND1 mRNA] (PMID 20438634)
- kaempferol inhibits the reaction [Tetradecanoylphorbol Acetate results in increased expression of CCND1 mRNA] (PMID 20438634)
- Quercetin inhibits the reaction [Tetradecanoylphorbol Acetate results in increased expression of CCND1 mRNA] (PMID 20438634)
- withaferin A inhibits the reaction [Tetradecanoylphorbol Acetate results in increased expression of CCND1 mRNA] (PMID 20438634)
- 4-(2-(5,6,7,8-tetrahydro-5,5,8,8-tetramethyl-2-naphthalenyl)-1-propenyl)benzoic acid promotes the reaction [Tetradecanoylphorbol Acetate results in increased expression of CCND3 protein] (PMID 12421932)
- Tretinoin promotes the reaction [Tetradecanoylphorbol Acetate results in increased expression of CCND3 protein] (PMID 12421932)
- 4-(2-(5,6,7,8-tetrahydro-5,5,8,8-tetramethyl-2-naphthalenyl)-1-propenyl)benzoic acid promotes the reaction [Tetradecanoylphorbol Acetate results in increased expression of CCNE1 protein] (PMID 12421932)
- IL2 protein promotes the reaction [Tetradecanoylphorbol Acetate results in increased expression of CCNE1 protein] (PMID 12421932)
- Ro 41-5253 inhibits the reaction [Tretinoin promotes the reaction [Tetradecanoylphorbol Acetate results in increased expression of CCNE1 protein]] (PMID 12421932)
- Tretinoin promotes the reaction [Tetradecanoylphorbol Acetate results in increased expression of CCNE1 protein] (PMID 12421932)
- pyrrolidine dithiocarbamic acid inhibits the reaction [[Tetradecanoylphorbol Acetate co-treated with Ionomycin] results in decreased expression of CCNG1 mRNA] (PMID 15477007)
- [Tetradecanoylphorbol Acetate co-treated with Ionomycin] results in decreased expression of CCNG1 mRNA (PMID 15477007)
- [bathocuproine sulfonate co-treated with pyrrolidine dithiocarbamic acid] inhibits the reaction [[Tetradecanoylphorbol Acetate co-treated with Ionomycin] results in increased expression of CCT5 mRNA] (PMID 15477007)
- bathocuproine sulfonate inhibits the reaction [pyrrolidine dithiocarbamic acid inhibits the reaction [[Tetradecanoylphorbol Acetate co-treated with Ionomycin] results in increased expression of CCT5 mRNA]] (PMID 15477007)
- pyrrolidine dithiocarbamic acid inhibits the reaction [[Tetradecanoylphorbol Acetate co-treated with Ionomycin] results in increased expression of CCT5 mRNA] (PMID 15477007)
- [Tetradecanoylphorbol Acetate co-treated with Ionomycin] results in increased expression of CCT5 mRNA (PMID 15477007)
- N,N,N',N'-tetrakis(2-pyridylmethyl)ethylenediamine promotes the reaction [Tetradecanoylphorbol Acetate results in increased expression of CD14 protein] (PMID 20089671)
- [bathocuproine sulfonate co-treated with pyrrolidine dithiocarbamic acid] inhibits the reaction [[Tetradecanoylphorbol Acetate co-treated with Ionomycin] results in increased expression of CD200 mRNA] (PMID 15477007)
- pyrrolidine dithiocarbamic acid inhibits the reaction [[Tetradecanoylphorbol Acetate co-treated with Ionomycin] results in increased expression of CD200 mRNA] (PMID 15477007)
- [Tetradecanoylphorbol Acetate co-treated with Ionomycin] results in increased expression of CD200 mRNA (PMID 15477007)
- Dactinomycin inhibits the reaction [Tetradecanoylphorbol Acetate results in increased expression of CD28 protein] (PMID 11465111)
- Magnesium Chloride promotes the reaction [Tetradecanoylphorbol Acetate results in increased phosphorylation of CD28 protein] (PMID 8662792)
- manganese chloride promotes the reaction [Tetradecanoylphorbol Acetate results in increased phosphorylation of CD28 protein] (PMID 8662792)
- Staurosporine inhibits the reaction [Tetradecanoylphorbol Acetate results in increased expression of CD28 protein] (PMID 11465111)
- Tetradecanoylphorbol Acetate inhibits the reaction [[manganese chloride co-treated with LCK protein] results in increased phosphorylation of CD28 protein] (PMID 8662792)
- Tetradecanoylphorbol Acetate results in increased phosphorylation of and affects the localization of CD28 protein (PMID 8662792)
- [Tetradecanoylphorbol Acetate co-treated with Arsenic Trioxide] results in increased expression of CD34 mRNA (PMID 18922899)
- [Tetradecanoylphorbol Acetate co-treated with Arsenic Trioxide] results in increased expression of CD34 protein (PMID 18922899)
- [15-deoxyprostaglandin J2 co-treated with Tetradecanoylphorbol Acetate] results in increased expression of CD36 protein (PMID 30218697)
- [2-acetyltributylcitrate co-treated with Tetradecanoylphorbol Acetate] results in increased expression of CD36 mRNA (PMID 37055963)
- 2-chloro-5-nitrobenzanilide inhibits the reaction [[Rosiglitazone co-treated with Tetradecanoylphorbol Acetate] results in increased expression of CD36 protein] (PMID 30218697)
- Arsenic Trioxide inhibits the reaction [Tetradecanoylphorbol Acetate results in increased expression of CD36 mRNA] (PMID 21315065)
- bisdemethoxycurcumin inhibits the reaction [Tetradecanoylphorbol Acetate results in increased expression of CD36 mRNA] (PMID 23386263)
- Curcumin inhibits the reaction [Tetradecanoylphorbol Acetate results in increased expression of CD36 mRNA] (PMID 23386263)
- Curcumin inhibits the reaction [Tetradecanoylphorbol Acetate results in increased expression of CD36 protein] (PMID 23386263)
- demethoxycurcumin inhibits the reaction [Tetradecanoylphorbol Acetate results in increased expression of CD36 mRNA] (PMID 23386263)
- demethoxycurcumin inhibits the reaction [Tetradecanoylphorbol Acetate results in increased expression of CD36 protein] (PMID 23386263)
- Dibutyl Phthalate inhibits the reaction [[Rosiglitazone co-treated with Tetradecanoylphorbol Acetate] results in increased expression of CD36 protein] (PMID 30218697)
- Dibutyl Phthalate promotes the reaction [[15-deoxyprostaglandin J2 co-treated with Tetradecanoylphorbol Acetate] results in increased expression of CD36 protein] (PMID 30218697)
- Dibutyl Phthalate promotes the reaction [Tetradecanoylphorbol Acetate results in increased expression of CD36 protein] (PMID 30218697)
- [Rosiglitazone co-treated with Tetradecanoylphorbol Acetate] results in increased expression of CD36 protein (PMID 30218697)
- tamibarotene promotes the reaction [Tetradecanoylphorbol Acetate results in increased expression of CD36 mRNA] (PMID 16484594)
- Thioctic Acid inhibits the reaction [Arsenic Trioxide inhibits the reaction [Tetradecanoylphorbol Acetate results in increased expression of CD36 mRNA]] (PMID 21315065)
- [titanium dioxide co-treated with Tetradecanoylphorbol Acetate] results in decreased expression of CD36 protein (PMID 24746987)
- [Zinc Oxide analog co-treated with Tetradecanoylphorbol Acetate] results in increased expression of CD36 protein (PMID 24746987)
- [Zinc co-treated with Tetradecanoylphorbol Acetate] affects the expression of CD4 mRNA (PMID 16979875)
- Apigenin inhibits the reaction [[Calcimycin co-treated with Tetradecanoylphorbol Acetate] results in increased expression of CD40 protein] (PMID 16601352)
- fisetin inhibits the reaction [[Calcimycin co-treated with Tetradecanoylphorbol Acetate] results in increased expression of CD40 protein] (PMID 16601352)
- Luteolin inhibits the reaction [[Calcimycin co-treated with Tetradecanoylphorbol Acetate] results in increased expression of CD40 protein] (PMID 16601352)
- Luteolin inhibits the reaction [Tetradecanoylphorbol Acetate results in increased expression of CD40 protein] (PMID 16601352)
- Quercetin inhibits the reaction [[Calcimycin co-treated with Tetradecanoylphorbol Acetate] results in increased expression of CD40 protein] (PMID 16601352)
- [Zinc co-treated with Tetradecanoylphorbol Acetate] affects the expression of CD40 mRNA (PMID 16979875)
- [bathocuproine sulfonate co-treated with pyrrolidine dithiocarbamic acid] inhibits the reaction [[Tetradecanoylphorbol Acetate co-treated with Ionomycin] results in increased expression of CD44 mRNA] (PMID 15477007)
- [Tetradecanoylphorbol Acetate co-treated with Ionomycin] results in increased expression of CD44 mRNA (PMID 15477007)
- [Zinc co-treated with Tetradecanoylphorbol Acetate] affects the expression of CD58 mRNA (PMID 16979875)
- Oils, Volatile inhibits the reaction [[Tetradecanoylphorbol Acetate co-treated with Calcimycin] results in increased expression of CD69 protein] (PMID 23941771)
- Plant Oils inhibits the reaction [[Tetradecanoylphorbol Acetate co-treated with Calcimycin] results in increased expression of CD69 protein] (PMID 23941771)
- [Tetradecanoylphorbol Acetate co-treated with Calcimycin] results in increased expression of CD69 protein (PMID 23941771)
- [Trichloroacetic Acid co-treated with Tetradecanoylphorbol Acetate co-treated with Ionomycin] results in increased expression of CD69 protein (PMID 26343699)
- [Zinc co-treated with Tetradecanoylphorbol Acetate] affects the expression of CD9 mRNA (PMID 16979875)
- [Zinc co-treated with Tetradecanoylphorbol Acetate] affects the expression of CDC20 mRNA (PMID 16979875)
- 2-(2-amino-3-methoxyphenyl)-4H-1-benzopyran-4-one inhibits the reaction [Tetradecanoylphorbol Acetate results in decreased expression of CDH1 protein] (PMID 25656647)
- 2-(4-morpholinyl)-8-phenyl-4H-1-benzopyran-4-one inhibits the reaction [Tetradecanoylphorbol Acetate results in decreased expression of CDH1 protein] (PMID 25656647)
- 3-(4-methylphenylsulfonyl)-2-propenenitrile inhibits the reaction [Tetradecanoylphorbol Acetate results in decreased expression of CDH1 protein] (PMID 25656647)
- antroquinonol inhibits the reaction [Tetradecanoylphorbol Acetate results in decreased expression of CDH1 protein] (PMID 25656647)
- Curcumin inhibits the reaction [Tetradecanoylphorbol Acetate results in decreased expression of CDH1 protein] (PMID 25656647)
- [bathocuproine sulfonate co-treated with pyrrolidine dithiocarbamic acid] inhibits the reaction [[Tetradecanoylphorbol Acetate co-treated with Ionomycin] results in decreased expression of CDH17 mRNA] (PMID 15477007)
- pyrrolidine dithiocarbamic acid inhibits the reaction [[Tetradecanoylphorbol Acetate co-treated with Ionomycin] results in decreased expression of CDH17 mRNA] (PMID 15477007)
- [Tetradecanoylphorbol Acetate co-treated with Ionomycin] results in decreased expression of CDH17 mRNA (PMID 15477007)
- antroquinonol inhibits the reaction [Tetradecanoylphorbol Acetate results in increased expression of CDH2 protein] (PMID 25656647)
- HRAS protein affects the reaction [Tetradecanoylphorbol Acetate results in increased phosphorylation of CDH5 protein] (PMID 24211779)
- Tetradecanoylphorbol Acetate inhibits the reaction [CDH5 protein binds to CTNNB1 protein] (PMID 24211779)
- Tretinoin promotes the reaction [Tetradecanoylphorbol Acetate results in increased activity of CDK2 protein] (PMID 12421932)
- 2-(2-amino-3-methoxyphenyl)-4H-1-benzopyran-4-one inhibits the reaction [Tetradecanoylphorbol Acetate results in increased expression of CDKN1A protein] (PMID 15978937)
- Acetylcysteine inhibits the reaction [Tetradecanoylphorbol Acetate results in increased expression of CDKN1A protein] (PMID 15978937)
- Atrazine promotes the reaction [Tetradecanoylphorbol Acetate results in increased expression of CDKN1A mRNA] (PMID 24211529)
- bisindolylmaleimide inhibits the reaction [Tetradecanoylphorbol Acetate results in increased expression of CDKN1A protein] (PMID 15976015)
- diphenyleneiodonium inhibits the reaction [Tetradecanoylphorbol Acetate results in increased expression of CDKN1A protein] (PMID 15978937)
- EGR1 protein affects the reaction [Tetradecanoylphorbol Acetate results in increased expression of CDKN1A protein] (PMID 23715767)
- [indirubin-3'-monoxime co-treated with Tetradecanoylphorbol Acetate] results in increased expression of CDKN1A mRNA (PMID 18958680)
- MAPK8 protein affects the reaction [Tetradecanoylphorbol Acetate results in increased expression of CDKN1A protein] (PMID 23715767)
- rottlerin inhibits the reaction [Tetradecanoylphorbol Acetate results in increased expression of CDKN1A protein] (PMID 15976015)
- Staurosporine inhibits the reaction [Tetradecanoylphorbol Acetate results in increased expression of CDKN1A protein] (PMID 15978937)
- Tetradecanoylphorbol Acetate promotes the reaction [Atrazine results in increased expression of CDKN1A mRNA] (PMID 24211529)
- Tetradecanoylphorbol Acetate promotes the reaction [SP1 protein binds to CDKN1A promoter] (PMID 15978937)
- Ro 41-5253 inhibits the reaction [Tretinoin promotes the reaction [Tetradecanoylphorbol Acetate results in decreased expression of CDKN1B protein]] (PMID 12421932)
- Tretinoin promotes the reaction [Tetradecanoylphorbol Acetate results in decreased expression of CDKN1B protein] (PMID 12421932)
- [Zinc co-treated with Tetradecanoylphorbol Acetate] affects the expression of CDKN1C mRNA (PMID 16979875)
- [Arsenic Trioxide co-treated with Tetradecanoylphorbol Acetate] results in decreased expression of CDKN2A mRNA (PMID 18922899)
- 4-(2-(5,6,7,8-tetrahydro-5,5,8,8-tetramethyl-2-naphthalenyl)-1-propenyl)benzoic acid promotes the reaction [Tetradecanoylphorbol Acetate results in decreased expression of CDKN2B protein] (PMID 12421932)
- [Zinc co-treated with Tetradecanoylphorbol Acetate] affects the expression of CDKN2C mRNA (PMID 16979875)
- 15-deoxy-delta(12,14)-prostaglandin J2 inhibits the reaction [Tetradecanoylphorbol Acetate results in increased activity of CHUK protein] (PMID 15498850)
- Estradiol inhibits the reaction [Tetradecanoylphorbol Acetate results in increased phosphorylation of CHUK protein] (PMID 26220752)
- Fulvestrant promotes the reaction [Tetradecanoylphorbol Acetate results in increased phosphorylation of CHUK protein] (PMID 26220752)
